Curated chemical-gene interactions, Comparative Toxicogenomics Database
Organism: Caenorhabditis elegans

Effects on cell and tissue processes:
- the compound inhibits the reaction [Oxidopamine results in decreased behavioral response to ethanol] (PMID 31176653)
- the compound inhibits the reaction [Oxidopamine results in increased reactive oxygen species biosynthetic process], in Body Regions, Intracellular Space (PMID 31176653)

Compound: tricetin (MeSH C469689)
